Enzyme: Deleted entry
EC 1.99.1.13
